Organism: Mus musculus

Ligands in cell-cell communication lists:
1. Entpd1 (Ectonucleoside triphosphate diphosphohydrolase 1): listed by CellChatDB v2, LIANA mouse consensus; CD39 signalling; cell-cell contact
2. Adenosine: listed by MEBOCOST; metabolite receptor; PMID 23956030, 26194548, 28598776
3. Ado (2-aminoethanethiol dioxygenase): listed by LIANA mouse consensus
4. Agt (Angiotensinogen): listed by NicheNet v1; predicted
5. Apln (Apelin): listed by NicheNet v1; predicted
6. Ccl19 (C-C motif chemokine 19): listed by NicheNet v1; predicted
7. Ccl20 (C-C motif chemokine 20): listed by NicheNet v1; predicted
8. Ccl21a (C-C motif chemokine 21a): listed by NicheNet v1; predicted
9. Ccl25 (C-C motif chemokine 25): listed by NicheNet v1; predicted
10. Ccl28 (C-C motif chemokine 28): listed by NicheNet v1; predicted
11. Ccl5 (C-C motif chemokine 5): listed by NicheNet v1; predicted
12. Cort (Cortistatin): listed by NicheNet v1; predicted
13. Cxcl1 (Growth-regulated alpha protein): listed by NicheNet v1; predicted
14. Cxcl10 (C-X-C motif chemokine 10): listed by NicheNet v1; predicted
15. Cxcl11 (C-X-C motif chemokine 11): listed by NicheNet v1; predicted
16. Cxcl12 (Stromal cell-derived factor 1): listed by NicheNet v1; predicted
17. Cxcl13 (C-X-C motif chemokine 13): listed by NicheNet v1; predicted
18. Cxcl16 (C-X-C motif chemokine 16): listed by NicheNet v1; predicted
19. Cxcl2 (C-X-C motif chemokine 2): listed by NicheNet v1; predicted
20. Cxcl5 (C-X-C motif chemokine 5): listed by NicheNet v1; predicted
21. Cxcl9 (C-X-C motif chemokine 9): listed by NicheNet v1; predicted
22. Gal (Galanin peptides): listed by NicheNet v1; predicted
23. Gm13306: listed by NicheNet v1; predicted
24. Hc: listed by NicheNet v1; predicted
25. Insl5 (Insulin-like peptide INSL5): listed by NicheNet v1; predicted
26. Npy (Pro-neuropeptide Y): listed by NicheNet v1; predicted
27. Pdyn (Proenkephalin-B): listed by NicheNet v1; predicted
28. Penk (Proenkephalin-A): listed by NicheNet v1; predicted
29. Pf4 (Platelet factor 4): listed by NicheNet v1; predicted
30. Pmch (Pro-MCH): listed by NicheNet v1; predicted
31. Pnoc (Prepronociceptin): listed by NicheNet v1; predicted
32. Pomc (Pro-opiomelanocortin): listed by NicheNet v1; predicted
33. Ppbp: listed by NicheNet v1; predicted
34. Ppy (Pancreatic polypeptide prohormone): listed by NicheNet v1; predicted
35. Pyy (Peptide YY): listed by NicheNet v1; predicted
36. Rln3 (Relaxin-3): listed by NicheNet v1; predicted
37. Saa1 (Serum amyloid A-1 protein): listed by NicheNet v1; predicted
38. Slc29a1+Nt5e: listed by CellChatDB v2; Adenosine signalling; non-protein signaling; PMID 32514160
39. Slc29a2+Nt5e: listed by CellChatDB v2; Adenosine signalling; non-protein signaling; PMID 32514161
40. Slc29a3+Nt5e: listed by CellChatDB v2; Adenosine signalling; non-protein signaling; PMID 32514162
41. Slc29a4+Nt5e: listed by CellChatDB v2; Adenosine signalling; non-protein signaling; PMID 32514163
42. Sst (Somatostatin): listed by NicheNet v1; predicted

Receptor: Adora3
Protein name: Adenosine receptor A3